crocagin A, crocagin B biosynthetic gene cluster from Chondromyces crocatus (MIBiG BGC0001559)

Organism: Chondromyces crocatus (NCBI taxon 52)
Biosynthetic class: ribosomal, RiPP (RiPP type Crocagin; peptidases cgnE; precursor peptide cgnA, core IYW)
Locus: CP012159.1, positions 3370600-3383702
Annotation: completeness unknown, quality questionable, entry retired (validation failed).

Compounds
- crocagin A: C28H33N5O7, 551.2380 Da; class Peptide alkaloid; SMILES CC[C@H](C)[C@@H](C(=O)N[C@H]1[C@H](N2c3ccccc3[C@@H]4[C@H]2N(C1=O)[C@@H]([C@H]4OC(=O)N)C(=O)O)c5ccc(cc5)O)NC; structure evidence: NMR [doi:10.1002/anie.201612640]; database ids chemspider:59718412
- crocagin B: C28H31N5O7, 549.2223 Da; class Peptide alkaloid; SMILES CN[C@@H]([C@@H](CC)C)C(NC(C(N([C@@]1([H])N2c3ccccc3[C@@]41[H])[C@@H]([C@H]4OC(N)=O)C(O)=O)=O)=C2c5ccc(O)cc5)=O; structure evidence: NMR [doi:10.1002/anie.201612640]

Genes, in cluster order
- tetR (CMC5_025490, AKT38403.1): TetR family transcriptional regulator
- cgnL (CMC5_025500, AKT38404.1): methyltransferase. predicted role: biosynthetic, additional
- cgnG (CMC5_025510, AKT38405.1): peptide transporter. predicted role: transport
- cgnF (CMC5_025520, AKT38406.1): peptide transporter. predicted role: transport
- cgnE (CMC5_025530, AKT38407.1): transketolase
- CMC5_025540 (AKT38408.1): uncharacterized protein
- cgnD (CMC5_025550, AKT38409.1): peptidase
- cgnC (CMC5_025560, AKT38410.1): dioxygenase. predicted role: biosynthetic, additional; domains PhyH
- cgnB (CMC5_025570, AKT38411.1): precursor peptide binding protein
- cgnH (CMC5_025580, AKT38412.1): hypothetical protein
- cgnI (CMC5_025590, AKT38413.1): carbamoyl transferase. predicted role: biosynthetic, additional; domains Carbam_trans_N; EC 2.1.3.-
- cgnJ (CMC5_025600, AKT38414.1): hypothetical protein
- cgnK (CMC5_025610, AKT38415.1): redutase. predicted role: biosynthetic, additional
- cgnA: precursor

References: PMID 28544148, doi:10.1002/anie.201612640